EC 2.3.1.281: coelimycin P1 polyketide synthase

Class: Transferases (EC 2.-.-.-) > Acyltransferases (EC 2.3.-.-) > Transferring groups other than amino-acyl groups (EC 2.3.1.-)
Reaction catalysed:
- 6 malonyl-CoA + NADH + 5 NADPH + 12 H(+) = (2E,5S,6E,8E,10E)-5-hydroxydodeca-2,6,8,10-tetraenal + 6 CO2 + NAD(+) + 5 NADP(+) + 6 CoA + 4 H2O
Rhea reactions: 6 malonyl-CoA + NADH + 5 NADPH + 12 H(+) = (2E,5S,6E,8E,10E)-5-hydroxydodeca-2,6,8,10-tetraenal + 6 CO2 + NAD(+) + 5 NADP(+) + 6 CoA + 4 H2O (RHEA:56864)
Comments:
- This polyketide synthase enzyme, characterized from the bacterium Streptomyces coelicolor A3(2), catalyzes the first reaction in the biosynthesis of coelimycin P1.
- The enzyme is made of three proteins which together comprise six modules that contain a total of 28 domains.
- An NADH-dependent terminal reductase domain at the C-terminus of the enzyme catalyzes the reductive release of the product.
